Possible Homo sapiens genes, matched automatically to the figure's text: ACR, NES, SI, SEA

Caption: a The reconstructed metabolic pathway of Methylophaga aminisulidivorans SZUA-1124. The expression levels of individual protein-encoding gene/genes were calculated and labeled accordingly in RPKM. The left square represents the average RPKM value from all Cayman Shallow plume metatranscriptomes, and the right square represents that from all Cayman Shallow background metatranscriptomes. The square and arrow colors correspond to different RPKM value ranges. The protein details of labeled IDs refer to Supplementary Dataset S8. b The presence/absence matrix of functions in closely related Methylophaga genomes. The function IDs are the same as those in Panel (a). The detailed annotations of these close related Methylophaga genomes refer to Supplementary Dataset S8.
Paper: Gammaproteobacteria mediating utilization of methyl-, sulfur- and petroleum organic compounds in deep ocean hydrothermal plumes. Zhichao Zhou, et al. ISME J. 2020 Dec;14(12):3136-3148. PMC7784996, F3
Pathway figure: Metabolism of Methylophaga aminisulidivorans SZUA-1124
